Caption: Metabolic pathway of a CO2-fixing E. coli. The central carbon metabolic pathway is shaded in dark gray, while the introduced CO2-fixation bypass pathway composed of PRK and Rubisco is shaded in light gray. The metabolic flux index of heterotrophic CO2-fixation, MFIh-CO2, can be calculated by the equation at the bottom right, using the determined amount of unlabeled 3PGA (x mol) and 13C-labbled 3PGA (y mol). 3PGA, 3-phosphoglycerate; AcCoA acetyl-CoA, ACE acetate, DHAP dihydroxyacetone phosphate, E4P erythrose-4-phosphate, F6P frutose-6-phosphate, FBP fructose-1,6-biphosphate, G3P glyceraldehyde-3-phosphate, G6P glucose-6-phosphate, Glucon6P gluconate-6-phosphate, GlyOx glyoxylate, ICIT isocitrate, MAL malate, OAA oxaloacetate, PEP phosphoenolpyruvate, PRK phosphoribulokinase, PYR pyruvate, R5P ribose-5-phosphate, Ru5P ribulose-5-phosphate, Rubisco ribulose-1,5-bisphosphate carboxylase/oxygenase, RuBP ribulose 1,5-bisphosphate, S7P sedoheptulose-7-phosphate, SUC succinate, X5P xylulose-5-phosphate
Paper: Quantitative analysis of an engineered CO2-fixing Escherichia coli reveals great potential of heterotrophic CO2 fixation. Fuyu Gong, et al. Biotechnol Biofuels. 2015;8:86. PMC4475311, F1
Pathway figure: Metabolic pathway of a CO2-fixing E
